Compound: 5,20-Epoxytax-11-ene-4alpha,9alpha-diol
KEGG compound C22891
Also called: 4alpha,5beta-5,20-Epoxytax-11-ene-4,9-diol; Oxo-taxadiene-4alpha,9alpha-diol

Reactions:
- 5,20-Epoxytax-11-en-4alpha-ol + [Reduced NADPH---hemoprotein reductase] + Oxygen <=> 5,20-Epoxytax-11-ene-4alpha,9alpha-diol + [Oxidized NADPH---hemoprotein reductase] + H2O (R13290, EC 1.14.14.185)
- 5,20-Epoxytax-11-ene-4alpha,9alpha-diol + 2-Oxoglutarate + Oxygen <=> 4-Hydroxy-4alpha,5beta-5,20-epoxytax-11-en-9-one + Succinate + CO2 + H2O (R13443, EC 1.14.20.16)
